Relations of Homo sapiens FDPSP2 in Comparative Toxicogenomics Database, through Pathway Commons
Gene-to-gene relations here were derived automatically, often by joining two papers through a shared chemical. They need not mean that one gene acts on the other.

FDPSP2 has its expression controlled by INS [PMID 28628672].
FDPSP2 is affected by 3-isobutyl-1-methyl-7H-xanthine [PMID 28628672]; benzo[a]pyrene [PMID 22178795]; bisphenol F [PMID 28628672]; cisplatin [PMID 27392435]; dexamethasone [PMID 28628672]; indometacin [PMID 28628672].